A drug

Properties:
Formula: C20H28O2
Exact mass: 300.2089
Mol weight: 300.4351

Efficacy:
Contraceptive, Progesterone receptor agonist

Targets:
NR3C3 (PGR)
NR3A1 (ESR1)

Pathways of the targets:
Oocyte meiosis (hsa04114)
Progesterone-mediated oocyte maturation (hsa04914)
Estrogen signaling pathway (hsa04915)

Class:
Hormonal agent
DG02004  Progesterone
DG01666  Progesterone receptor agonist

Name of this drug: Etynodiol (INN)
KEGG drug D07939
Also called: Ethynodiol

Classification:
Anatomical Therapeutic Chemical (ATC) classification > G GENITO URINARY SYSTEM AND SEX HORMONES > G03 SEX HORMONES AND MODULATORS OF THE GENITAL SYSTEM > G03D PROGESTOGENS > G03DC Estren derivatives > G03DC06 Etynodiol
Drug groups > Hormonal agent > DG02004  Progesterone > DG00470  Etynodiol
Drug groups > Hormonal agent > DG01666  Progesterone receptor agonist > DG00470  Etynodiol
Target-based classification of drugs > Nuclear receptors > Estrogen like receptors > Estrogen receptor > NR3A1 (ESR1)
Target-based classification of drugs > Nuclear receptors > Estrogen like receptors > 3-Ketosteroid receptor > NR3C3 (PGR)

Comment:
Progestin, estrene derivative
ATC code: G03DC06
Chemical structure group: DG00470

Cross-references:
CAS: 1231-93-2
PubChem: 96024634
ChEBI: 50785
LigandBox: D07939
NIKKAJI: J7.467E
